Reaction: Lipoamide + 3-Carboxy-1-hydroxypropyl-ThPP <-> Thiamine diphosphate + S-Succinyldihydrolipoamide (SABIO-RK)